MNXR99072: F420-noneducing Hydrogenase

Reaction: 9 PMF (MNXM01) [side 1] + 5 H2 (MNXM1108018) [side 2] + 5 Methanophenazine (oxidized) (MNXM5819) [side 1] = 9 PMF (MNXM01) [side 2] + 5 Methanophenazine (reduced) (MNXM5820) [side 1]
Not balanced or not checked. Transport between compartments.
Compounds:
- PMF (MNXM01; mnx:PMF), H, charge 1, SMILES [H+]
- H2 (MNXM1108018; chebi:18276), H2, charge 0, SMILES [H][H]
- Methanophenazine (oxidized) (MNXM5819; biggM:mphen)
- Methanophenazine (reduced) (MNXM5820; biggM:mphenh2)

The same reaction in each source database:
- BiGG F4NH: 1.8 H+ [extracellular] + Methanophenazine (reduced) [cytosol] = 1.8 H+ [cytosol] + Hydrogen [extracellular] + Methanophenazine (oxidized) [cytosol]
- ModelSEED rxn10517 (F420-noneducing Hydrogenase; F4NH): 1.8 H+ [inside] + H2 [outside] + methanophenazine (oxidized) [inside] = 1.8 H+ [outside] + methanophenazine (reduced) [inside]
